Pathway figure: Proposed mechanism for the action of 7,8-dihydroxyflavone (7,8-DHF) on enhancing the outcome of exercise post-TBI
Paper: 7,8-dihydroxyflavone facilitates the action exercise to restore plasticity and functionality: Implications for early brain trauma recovery. Gokul Krishna, et al. Biochim Biophys Acta. ;1863(6):1204-1213. PMC5502817, Fig. 8
Candidate Homo sapiens genes, from OCR of the figure and alias matching: PRKAB1, PRKAA1, PRKAA2, CREB3L3, CREB5, PRKAG3, PRKAG1, CREB3L1, PRKAB2, PRKAG2, CREB3L4, CREB3L2, GAP43, CREB3, SYN1, ATF1, PPARGC1A, CREM, NTRK2, ATF2, CREB1

Caption: Proposed mechanism for the action of 7,8-dihydroxyflavone (7,8-DHF) on enhancing the outcome of exercise post-TBI. The flavone derivative 7,8-DHF acts on the BDNF receptor TrkB to increase levels of GAP-43 and Syn I. TrkB phosphorylation upregulates molecular systems involved in cellular energy and metabolic pathways such as PGC-1α and COII -- key component involved in the final step of oxidative metabolism thereby controlling ATP production. The activation of transcriptional machinery can increase mitochondrial function by involving the energy sensor, AMPK. Intervention with 7,8-DHF and exercise increased hippocampal functional connectivity following TBI. The fact that 7,8-DHF affects the BDNF-TrkB pathway is critical for regulation of synaptic plasticity and energy metabolism. The effects of 7,8-DHF and exercise were significant to influence functional connectivity, which provides a reading of functionality of neural circuits. Collectively, the mechanism illustrated can provide basis for using 7,8-DHF to support physical rehabilitation to accelerate functional recovery and heightening cognitive ability after TBI.
